# C-X-C chemokine receptor type 1
KEGG ortholog K04175
Symbol: CXCR1, IL8RA, CD181

Pathways:
- Cytokine-cytokine receptor interaction (map04060)
- Viral protein interaction with cytokine and cytokine receptor (map04061)
- Chemokine signaling pathway (map04062)
- Phospholipase D signaling pathway (map04072)
- Endocytosis (map04144)
- Epithelial cell signaling in Helicobacter pylori infection (map05120)

Diseases:
- HIV infection (H01563)

Functional classification:
- KEGG Orthology (KO) > Brite Hierarchies > Protein families: signaling and cellular processes > G protein-coupled receptors
- KEGG Orthology (KO) > Brite Hierarchies > Protein families: signaling and cellular processes > Cytokine receptors
- KEGG Orthology (KO) > Brite Hierarchies > Protein families: signaling and cellular processes > CD molecules
- G protein-coupled receptors > Rhodopsin family > Chemokine > CXC Chemokine
- Cytokine receptors > Chemokine receptors > CXC Chemokine
- CD molecules > Proteins

Genes in model organisms:
- Homo sapiens (human): CXCR1
- Mus musculus (house mouse): Cxcr1
- Rattus norvegicus (rat): Cxcr1

Cross-references:
- GO: 0004918

References:
- Holmes WE et al. Structure and functional expression of a human interleukin-8 receptor. Science 253:1278-80 (1991) PMID:1840701
- Fan X et al. Murine CXCR1 is a functional receptor for GCP-2/CXCL6 and interleukin-8/CXCL8. J Biol Chem 282:11658-66 (2007) doi:10.1074/jbc.M607705200
